EC 4.2.1.91: arogenate dehydratase (BRENDA) (part 1 of 2)
Reaction: L-arogenate = L-phenylalanine + H2O + CO2
Class: Lyases > Carbon-oxygen lyases > Hydro-lyases
Synonyms: AdT, ADT/PDT, ADT1, ADT2, ADT3, ADT4, ADT5, ADT6, AGN dehydratase, arogenate dehydratase, arogenate dehydratase isoform 1, arogenate dehydratase isoform 2, arogenate dehydratase isoform 3, arogenate dehydratase isoform 4, arogenate dehydratase isoform 5, arogenate dehydratase isoform 6, arogenate dehydratase/prephenate dehydratase, arogenate dehydratase1, arogenate dehydratase2, arogenate dehydratase3, At1g08250, At1g11790, At2g27820, At3g07630, At3g44720, At5g22630, AtADT1, AtADT2, AtADT3, AtADT4, AtADT5, AtADT6, carboxycyclohexadienyl dehydratase, CDT, cyclohexadienyl dehydratase, F25C20.4 protein, Mtr1, prephenate dehydratase
BRENDA pathways: phenylalanine metabolism
KEGG pathways: Biosynthesis of secondary metabolites; Phenylalanine, tyrosine and tryptophan biosynthesis
MetaCyc pathways: L-phenylalanine biosynthesis I; L-phenylalanine biosynthesis II; L-phenylalanine biosynthesis III (cytosolic, plants)

Protein in Arabidopsis thaliana: ADT4 (O22241), ADT5 (Q9FNJ8), ADT1 (Q9SA96), ADT6 (Q9SGD6), ADT2 (Q9SSE7), ADT3 (Q9ZUY3) [Cho 2007, Chen 2016]; ADT4 (O22241), ADT5 (Q9FNJ8), ADT1 (Q9SA96), ADT6 (Q9SGD6), ADT2 (Q9SSE7), ADT3 (Q9ZUY3) (ADT4 (O22241): isozyme AtADT4; isozymes AtADT1-AtADT6; ADT5 (Q9FNJ8): isozyme AtADT5; isozymes AtADT1-AtADT6; ADT1 (Q9SA96): isozyme AtADT1; isozymes AtADT1-AtADT6; ADT6 (Q9SGD6): isozyme AtADT6; isozymes AtADT1-AtADT6; ADT2 (Q9SSE7): isozyme AtADT2; isozymes AtADT1-AtADT6; ADT3 (Q9ZUY3): isozyme AtADT3; isozymes AtADT1-AtADT6) [Bross 2011]; six isozymes encoded by genes adt1-adt6 [Corea 2012a, Corea 2012b]; ADT5 (Q9FNJ8), ADT1 (Q9SA96), ADT6 (Q9SGD6), ADT2 (Q9SSE7), ADT3 (Q9ZUY3) (ADT6 (Q9SGD6): termed chloroplastic, but the CFP-ADT6 pattern shows a cytosolic distribution) [Bross 2017]; ADT3 (Q9ZUY3) [Para 2016]; ADT4 (O22241), ADT5 (Q9FNJ8), ADT1 (Q9SA96), ADT6 (Q9SGD6), ADT3 (Q9ZUY3) [Hoehner 2018]
Natural substrates and products in Arabidopsis thaliana: L-arogenate -> L-phenylalanine + H2O + CO2 [Bross 2011, Corea 2012a, Corea 2012b, Bross 2017, Chen 2016, Para 2016, Hoehner 2018]; only AtADT1 and AtADT2, but not the other four ADTs from Arabidopsis thaliana, have functional PDT prephenate dehydratase, EC 4.2.1.51, activity in vivo [Bross 2011]
Substrates and products in Arabidopsis thaliana: L-arogenate -> L-phenylalanine + CO2 + H2O [Cho 2007]; L-arogenate -> L-phenylalanine + CO2 + H2O (more efficiently utilizes arogenate than prephenate) [Cho 2007]; no activity with prephenate [Cho 2007]; prephenate -> phenylpyruvate + H2O + CO2 (more efficiently utilizes arogenate than prephenate) [Cho 2007]
Inhibitors (-) in Arabidopsis thaliana: L-Phe (dramatically inhibits ADT2 activity) [Chen 2016]; L-Phe does not inhibit ADT4 activity [Chen 2016]
KM in Arabidopsis thaliana: 0.43 mM for L-arogenate (37°C) [Cho 2007]; 0.68 mM for prephenate (37°C) [Cho 2007]; 0.8 mM for prephenate (37°C) [Cho 2007]; 0.8 mM for L-arogenate (37°C) [Cho 2007]; 1.58 mM for L-arogenate (37°C) [Cho 2007]; 1.72 mM for L-arogenate (37°C) [Cho 2007]; 2.44 mM for prephenate (37°C) [Cho 2007]; 3.05 mM for L-arogenate (37°C) [Cho 2007]; 10.08 mM for L-arogenate (37°C) [Cho 2007]
kcat in Arabidopsis thaliana: 0.03 s-1 for prephenate (37°C) [Cho 2007]; 0.04 s-1 for prephenate (37°C) [Cho 2007]; 0.16 s-1 for prephenate (37°C) [Cho 2007]; 0.5 s-1 for L-arogenate (37°C) [Cho 2007]; 1.1 s-1 for L-arogenate (37°C) [Cho 2007]; 3.2 s-1 for L-arogenate (37°C) [Cho 2007]; 4 s-1 for L-arogenate (37°C) [Cho 2007]; 4.9 s-1 for L-arogenate (37°C) [Cho 2007]; 6.1 s-1 for L-arogenate (37°C) [Cho 2007]
Function in Arabidopsis thaliana: evolution (plant ADTs and prephenate dehydratases, EC 4.2.1.51, share many common features allowing them to act as dehydratase/decarboxylases, but group independently conferring distinct substrate specificities, sequence comparisons, overview) [Bross 2011]; metabolism (The final steps of phenylalanine biosynthesis in bacteria, fungi and plants can occur via phenylpyruvate or arogenate intermediates. These routes are determined by the presence of prephenate dehydratase, EC 4.2.1.51, which forms phenylpyruvate from prephenate, or arogenate dehydratase, which forms phenylalanine directly from arogenate) [Bross 2011]; malfunction (phenotypes of adt isozyme knockout mutants, overview) [Corea 2012a]; physiological function (the enzyme is required for biosynthesis of L-phenylalanine. Specific ADTs are differentially regulated so as to control Phe biosynthesis for protein synthesis versus its much more massive deployment for phenylpropanoid metabolism, overview) [Corea 2012b]; malfunction (chloroplast morphology and FtsZ2-YFP localization is affected by a point mutation in ADT2 in mutant adt2-1D) [Bross 2017]; ADT2 forms structures consistent with chloroplast division rings [Bross 2017]; malfunction (addition of Phe to the medium dramatically increases anthocyanin content in the wild-type plants and rescues the phenotype of the adt1 adt3 double mutant regarding the anthocyanin accumulation. mRNA levels of ADTs ae dramatically increased in transgenic plants. ADT1/3 mutation greatly affects cold-induced anthocyanin accumulation. Single mutants have no obvious defects in plant growth compared with the wild-type, except for isozme ADT2, whereas the adt4/5 double mutant and adt4/5 combined with other mutants including adt1, adt3, adt1/3, adt3/6, and adt1/3/6 display a dwarf phenotype. In all triple mutants, the mutants with adt1/3 produce the lowest levels of anthocyanin, about 40%-55% of wild-type, compared with other triple mutants such as adt1/4/5. Although the quintuple adt1/3/4/5/6 mutant produce the lowest level (about 35% of the wild-type level) of anthocyanin, no significant difference is detected between the quintuple and quadruple mutants (adt1/3/4/5, adt1/3/4/6, and adt1/3/5/6). The anthocyanin profile is not altered in adt mutants, the adt1/3/4/5/6 quintuple mutant still produces about 30% of wild-type anthocyanin content, overview) [Chen 2016]; malfunction (addition of Phe to the medium dramatically increases anthocyanin content in the wild-type plants and rescues the phenotype of the adt1 adt3 double mutant regarding the anthocyanin accumulation. mRNA levels of ADTs are dramatically increased in transgenic plants. ADT1/3 mutation greatly affects cold-induced anthocyanin accumulation. Single mutants have no obvious defects in plant growth compared with the wild-type, except for isozyme ADT2, whereas the adt4/5 double mutant and adt4/5 combined with other mutants including adt1, adt3, adt1/3, adt3/6, and adt1/3/6 display a dwarf phenotype. In all triple mutants, the mutants with adt1/3 produce the lowest levels of anthocyanin, about 40%-55% of wild-type, compared with other triple mutants such as adt1/4/5. Although the quintuple adt1/3/4/5/6 mutant produce the lowest level (about 35% of the wild-type level) of anthocyanin, no significant difference is detected between the quintuple and quadruple mutants (adt1/3/4/5, adt1/3/4/6, and adt1/3/5/6). The anthocyanin profile is not altered in adt mutants, the adt1/3/4/5/6 quintuple mutant still produces about 30% of wild-type anthocyanin content, overview) [Chen 2016]
Function in Arabidopsis thaliana: malfunction (ADT4/5 mutation greatly affects cold-induced anthocyanin accumulation. mRNA levels of ADTs are dramatically increased in transgenic plants. Single mutants have no obvious defects in plant growth compared with the wild-type, except for isozyme ADT2, whereas the adt4/5 double mutant and adt4/5 combined with other mutants including adt1, adt3, adt1/3, adt3/6, and adt1/3/6 display a dwarf phenotype. In all triple mutants, the mutants with adt1/3 produce the lowest levels of anthocyanin, about 40%-55% of wild-type, compared with other triple mutants such as adt1/4/5. Although the quintuple adt1/3/4/5/6 mutant produce the lowest level (about 35% of the wild-type level) of anthocyanin, no significant difference is detected between the quintuple and quadruple mutants (adt1/3/4/5, adt1/3/4/6, and adt1/3/5/6). The anthocyanin profile is not altered in adt mutants, the adt1/3/4/5/6 quintuple mutant still produces about 30% of wild-type anthocyanin content, overview. The leaves of ADT4/ADT5 overexpressing plants are yellow/white, narrow, small, and upwardly curled. Some ADT4/ADT5 overexpression lines are dwarf and sterile) [Chen 2016]; malfunction (mRNA levels of ADTs ae dramatically increased in transgenic plants. Transgenic plants overexpressing ADT2 are very sensitive to L-Phe. Analysis of the role of ADT2 in anthocyanin biosynthesis of transgenic plants, designated adt2-amiR, in which expression of ADT2 is significantly downregulated by artificial microRNA interference, quantitative PCR analysis reveals that in the two adt2-amiR lines, the level of ADT2 mRNA is about 10% of the wild-type level, whereas expression of other ADTs is not dramatically altered despite statistically significant changes detected in some ADTs. Similar to other single mutants, adt2-amiR plants have no obvious phenotypes in growth compared with wild-type. The two adt2-amiR lines produce about 35% of wild-type anthocyanin content in the sucrose-induced system) [Chen 2016]; malfunction (mRNA levels of ADTs are dramatically increased in transgenic plants. Single mutants have no obvious defects in plant growth compared with the wild-type, except for isozme ADT2, whereas the adt4/5 double mutant and adt4/5 combined with other mutants including adt1, adt3, adt1/3, adt3/6, and adt1/3/6 display a dwarf phenotype. In all triple mutants, the mutants with adt1/3 produce the lowest levels of anthocyanin, about 40%-55% of wild-type, compared with other triple mutants such as adt1/4/5. Although the quintuple adt1/3/4/5/6 mutant produce the lowest level (about 35% of the wild-type level) of anthocyanin, no significant difference is detected between the quintuple and quadruple mutants (adt1/3/4/5, adt1/3/4/6, and adt1/3/5/6). The anthocyanin profile is not altered in adt mutants, the adt1/3/4/5/6 quintuple mutant still produces about 30% of wild-type anthocyanin content, overview) [Chen 2016]
Function in Arabidopsis thaliana: malfunction (transgenic plants overexpressing ADT4, which appears to be less sensitive to L-Phe than plants overexpressing ADT2, hyperaccumulate Phe and produce elevated level of anthocyanins. ADT4/5 mutation greatly affects cold-induced anthocyanin accumulation. mRNA levels of ADTs are dramatically increased in transgenic plants. Single mutants have no obvious defects in plant growth compared with the wild-type, except for isozyme ADT2, whereas the adt4/5 double mutant and adt4/5 combined with other mutants including adt1, adt3, adt1/3, adt3/6, and adt1/3/6 display a dwarf phenotype. In all triple mutants, the mutants with adt1/3 produce the lowest levels of anthocyanin, about 40%-55% of wild-type, compared with other triple mutants such as adt1/4/5. Although the quintuple adt1/3/4/5/6 mutant produce the lowest level (about 35% of the wild-type level) of anthocyanin, no significant difference is detected between the quintuple and quadruple mutants (adt1/3/4/5, adt1/3/4/6, and adt1/3/5/6). The anthocyanin profile is not altered in adt mutants, the adt1/3/4/5/6 quintuple mutant still produces about 30% of wild-type anthocyanin content, overview. The leaves of ADT4/ADT5 overexpressing plants are yellow/white, narrow, small, and upwardly curled. Some ADT4/ADT5 overexpression lines are dwarf and sterile) [Chen 2016]; physiological function (all six ADT isoforms function redundantly in anthocyanin biosynthesis but have differential contributions. ADT isoforms regulate anthocyanin biosynthesis as well as lignin content and composition in a redundant and differential manner. ADT2 contributes the most to anthocyanin accumulation and plays the most important role in anthocyanin biosynthesis, followed by ADT1 and ADT3, and ADT4-ADT6. ADT4 and ADT5 play a dominant role in plant growth. ADT4-ADT6 act synergistically with ADT1 and ADT3 in anthocyanin biosynthesis. Anthocyanin content is positively correlated with the levels of Phe and sucrose-induced ADT transcripts in seedlings. Consistently, addition of Phe to the medium dramatically increases anthocyanin content in the wild-type plants. The level of Phe is an important regulatory factor for sustaining anthocyanin biosynthesis. Anthocyanins are a class of water-soluble flavonoid pigments synthesized from Phe in higher plants. They have important biological functions, including defense against UV-B radiation, attracting pollinators and scavenging reactive oxygen species. ADT4 and ADT5 may not be allosterically regulated by the product Phe, ADT4 is not feedback regulated by Phe) [Chen 2016]
Function in Arabidopsis thaliana: physiological function (all six ADT isoforms function redundantly in anthocyanin biosynthesis but have differential contributions. ADT isoforms regulate anthocyanin biosynthesis as well as lignin content and composition in a redundant and differential manner. ADT2 contributes the most to anthocyanin accumulation and plays the most important role in anthocyanin biosynthesis, followed by ADT1 and ADT3, and ADT4-ADT6. ADT4 and ADT5 play a dominant role in plant growth. ADT4-ADT6 act synergistically with ADT1 and ADT3 in anthocyanin biosynthesis. Anthocyanin content is positively correlated with the levels of Phe and sucrose-induced ADT transcripts in seedlings. Consistently, addition of Phe to the medium dramatically increases anthocyanin content in the wild-type plants. The level of Phe is an important regulatory factor for sustaining anthocyanin biosynthesis. Anthocyanins are a class of water-soluble flavonoid pigments synthesized from Phe in higher plants. They have important biological functions, including defense against UV-B radiation, attracting pollinators and scavenging reactive oxygen species. ADT4 and ADT5 may not be allosterically regulated by the product Phe) [Chen 2016]; physiological function (all six ADT isoforms function redundantly in anthocyanin biosynthesis but have differential contributions. ADT isoforms regulate anthocyanin biosynthesis as well as lignin content and composition in a redundant and differential manner. ADT2 contributes the most to anthocyanin accumulation and plays the most important role in anthocyanin biosynthesis, followed by ADT1 and ADT3, and ADT4-ADT6. ADT4 and ADT5 play a dominant role in plant growth. ADT4-ADT6 act synergistically with ADT1 and ADT3 in anthocyanin biosynthesis. Anthocyanin content is positively correlated with the levels of Phe and sucrose-induced ADT transcripts in seedlings. Consistently, addition of Phe to the medium dramatically increases anthocyanin content in the wild-type plants. The level of Phe is an important regulatory factor for sustaining anthocyanin biosynthesis. Anthocyanins are a class of water-soluble flavonoid pigments synthesized from Phe in higher plants. They have important biological functions, including defense against UV-B radiation, attracting pollinators and scavenging reactive oxygen species) [Chen 2016]; physiological function (all six ADT isoforms function redundantly in anthocyanin biosynthesis but have differential contributions. ADT isoforms regulate anthocyanin biosynthesis as well as lignin content and composition in a redundant and differential manner. ADT2 contributes the most to anthocyanin accumulation and plays the most important role in anthocyanin biosynthesis, followed by ADT1 and ADT3, and ADT4-ADT6. ADT4 and ADT5 play a dominant role in plant growth. ADT4-ADT6 act synergistically with ADT1 and ADT3 in anthocyanin biosynthesis. Anthocyanin content is positively correlated with the levels of Phe and sucrose-induced ADT transcripts in seedlings. Consistently, addition of Phe to the medium dramatically increases anthocyanin content in the wild-type plants. The level of Phe is an important regulatory factor for sustaining anthocyanin biosynthesis. Anthocyanins are a class of water-soluble flavonoid pigments synthesized from Phe in higher plants. They have important biological functions, including defense against UV-B radiation, attracting pollinators and scavenging reactive oxygen species. ADT2 is feedback regulated by L-Phe) [Chen 2016]
Function in Arabidopsis thaliana: malfunction (genome-wide proteomics of the adt3 mutant revealed a general downregulation of plastidic proteins and ROS-scavenging enzymes, corroborating the hypothesis that the ADT3 supply of Phe is required to control ROS concentration and distribution to protect cellular components. In addition, loss of ADT3 disrupts cotyledon epidermal patterning by affecting the number and expansion of pavement cells and stomata cell fate specification, severe alterations in mesophyll cells, which lack oil bodies and normal plastids, are observed. Loss of ADT3 disturbs epidermis development in the cotyledons of dark-grown seedlings. Mutant adt3 cotyledons exhibit abnormal subcellular features. Upregulation of the pathway leading to cuticle production is accompanied by an abnormal cuticle structure and/or deposition in the adt3 mutant. Such impairment results in an increase in cell permeability and provides a link to understand the cell defects in the adt3 cotyledon epidermis. Involvement of the cell wall in adt3 cell morphology, phenotype. The proteomic analysis reveals that adt3-1 mutation causes alteration of the expression of 1333 proteins, 608 of which are downregulated and 725 of which are upregulated, overview) [Para 2016]; physiological function (arogenate dehydratase3, ADT3, plays a critical role for the phenylalanine (Phe) biosynthetic activity coordinating reactive oxygen species (ROS) homeostasis and cotyledon development in etiolated Arabidopsis thaliana seedlings. Isozyme ADT3 is expressed in the cotyledon and shoot apical meristem, mainly in the cytosol, the epidermis of adt3 cotyledons contains higher levels of ROS. L-Phe might play an additional role in supplying nutrients to the young seedling. ADT3 accumulates in the cytosol and is required to maintain ROS homeostasis) [Para 2016]; malfunction (ADT-deficient Arabidopsis thaliana mutants have significantly reduced lignin contents, with stronger reductions in lines that have deficiencies in more ADT isoforms, effects of the modulation of ADT on photosynthetic parameters and secondary metabolism, metabolomics, overview. A reduced carbon flux into L-Phe biosynthesis in ADT mutants impairs the consumption of photosynthetically produced ATP, leading to an increased ATP/ADP ratio, overaccumulation of transitory starch, and lower electron transport rates. The effect on electron transport rates is caused by an increase in proton motive force across the thylakoid membrane that downregulates photosystem II activity by the high-energy quenching mechanism. ADT mutants show reduced flavonoid, phenylpropanoid, lignan, and glucosinolate contents, including glucosinolates that are not derived from aromatic amino acids, and significantly increased contents of putative galactolipids and apocarotenoids. Concerning respiration and carbon fixation rates, ADT knockout mutant adt3/4/5/6 does reveal no significant difference in both night- and day-adapted plants. Transitory starch in chloroplasts might serve, at least in part, as an alternative carbon sink in ADT-deficient plants. In the adt3/4/5/6 knockout, the starch content is increased by more than 60%. Phenomics analysis with the adt3/4/5/6 mutant and metabolic analysis of rosette leaves) [Hoehner 2018]
Function in Arabidopsis thaliana: malfunction (ADT-deficient Arabidopsis thaliana mutants have significantly reduced lignin contents, with stronger reductions in lines that have deficiencies in more ADT isoforms, effects of the modulation of ADT on photosynthetic parameters and secondary metabolism, metabolomics, overview. A reduced carbon flux into Phe biosynthesis in ADT mutants impairs the consumption of photosynthetically produced ATP, leading to an increased ATP/ADP ratio, overaccumulation of transitory starch, and lower electron transport rates. The effect on electron transport rates is caused by an increase in proton motive force across the thylakoid membrane that downregulates photosystem II activity by the high-energy quenching mechanism. ADT mutants show reduced flavonoid, phenylpropanoid, lignan, and glucosinolate contents, including glucosinolates that are not derived from aromatic amino acids, and significantly increased contents of putative galactolipids and apocarotenoids. Concerning respiration and carbon fixation rates, ADT knockout mutant adt3/4/5/6 does reveal no significant difference in both night- and day-adapted plants. Transitory starch in chloroplasts might serve, at least in part, as an alternative carbon sink in ADT-deficient plants. In the adt3/4/5/6 knockout, the starch content is increased by more than 60%. Phenomics analysis with the adt3/4/5/6 mutant and metabolic analysis of rosette leaves) [Hoehner 2018]; metabolism (arogenate dehydratase (ADT) catalyzes the final step of phenylalanine (Phe) biosynthesis, effects of the modulation of ADT on photosynthetic parameters and secondary metabolism, metabolomics, overview) [Hoehner 2018]
Localisation in Arabidopsis thaliana: chloroplast [Corea 2012a, Corea 2012b, Chen 2016, Hoehner 2018]; chloroplast (ADT1 localizes to stroma and to areas seemingly close to the chloroplast just outside of the autofluorescence signal generated by chlorophyll. CFP-tagged ADT1-ADT5 localize to stroma and to areas seemingly close to the chloroplast just outside of the autofluorescence signal generated by chlorophyll. They often appear either in thread-like structures (e.g. the arrow in ADT2) or globular structures (e.g. the arrows in ADT4). The CFP-ADT6 pattern is distinctly different, showing a cytosolic distribution) [Bross 2017]; chloroplast (ADT2 localizes to stroma and to areas seemingly close to the chloroplast just outside of the autofluorescence signal generated by chlorophyll. CFP-tagged ADT1-ADT5 localize to stroma and to areas seemingly close to the chloroplast just outside of the autofluorescence signal generated by chlorophyll. They often appear either in thread-like structures (e.g. the arrow in ADT2) or globular structures (e.g. the arrows in ADT4). The CFP-ADT6 pattern is distinctly different, showing a cytosolic distribution. ADT2 forms structures consistent with chloroplast division rings. In addition, ADT2 accumulates in a spindle-like shape that tapers at chloroplast poles. This fusiform ADT2 accumulation is only found at one pole of the chloroplast and is distinct from a stromule pattern) [Bross 2017]; chloroplast (ADT3 localizes to stroma and to areas seemingly close to the chloroplast just outside of the autofluorescence signal generated by chlorophyll. CFP-tagged ADT1-ADT5 localize to stroma and to areas seemingly close to the chloroplast just outside of the autofluorescence signal generated by chlorophyll. They often appear either in thread-like structures (e.g. the arrow in ADT2) or globular structures (e.g. the arrows in ADT4). The CFP-ADT6 pattern is distinctly different, showing a cytosolic distribution) [Bross 2017]; chloroplast (ADT4 localizes to stroma and to areas seemingly close to the chloroplast just outside of the autofluorescence signal generated by chlorophyll. CFP-tagged ADT1-ADT5 localize to stroma and to areas seemingly close to the chloroplast just outside of the autofluorescence signal generated by chlorophyll. They often appear either in thread-like structures (e.g. the arrow in ADT2) or globular structures (e.g. the arrows in ADT4). The CFP-ADT6 pattern is distinctly different, showing a cytosolic distribution) [Bross 2017]
Localisation in Arabidopsis thaliana: chloroplast (ADT5 localizes to stroma and to areas seemingly close to the chloroplast just outside of the autofluorescence signal generated by chlorophyll. CFP-tagged ADT1-ADT5 localize to stroma and to areas seemingly close to the chloroplast just outside of the autofluorescence signal generated by chlorophyll. They often appear either in thread-like structures (e.g. the arrow in ADT2) or globular structures (e.g. the arrows in ADT4). The CFP-ADT6 pattern is distinctly different, showing a cytosolic distribution) [Bross 2017]; cytosol (the CFP-ADT6 pattern shows a cytosolic distribution) [Bross 2017]; isozyme localization study, expression analysis of fluorescence-tagged ADT isozymes, overview. CFP-tagged ADT1-ADT5 localize to stroma and to areas seemingly close to the chloroplast just outside of the autofluorescence signal generated by chlorophyll. They often appear either in thread-like structures (e.g. the arrow in ADT2) or globular structures (e.g. the arrows in ADT4). The CFP-ADT6 pattern is distinctly different, showing a cytosolic distribution [Bross 2017]; isozyme localization study, expression analysis of fluorescence-tagged ADT isozymes, overview. CFP-tagged ADT1-ADT5 localize to stroma and to areas seemingly close to the chloroplast just outside of the autofluorescence signal generated by chlorophyll. They often appear either in thread-like structures (e.g. the arrow in ADT2) or globular structures (e.g. the arrows in ADT4). The CFP-ADT6 pattern is distinctly different, showing a cytosolic distribution. In addition to its chloroplast localization, only CFP-ADT5 is also detected in nuclei [Bross 2017]; isozyme localization study, expression analysis of fluorescence-tagged ADT isozymes, overview. CFP-tagged ADT1-ADT5 localize to stroma and to thread-like structures that are as seemingly close to the chloroplast just outside of the autofluorescence signal generated by chlorophyll. They often appear either in thread-like structures (e.g. the arrow in ADT2) or globular structures (e.g. the arrows in ADT4). The CFP-ADT6 pattern is distinctly different, showing a cytosolic distribution [Bross 2017]; nucleus (ADT5 proteins are unique as they are the only full-length ADT proteins that are found in the nucleus) [Bross 2017]; cytosol (mainly) [Para 2016]
Source tissue in Arabidopsis thaliana: stem (expression patterns in of isozymes ADT4 and ADT5, histochemic analysis of wild-type and knockout mutant lines, overview) [Corea 2012a]; leaf [Corea 2012b, Para 2016]; L-Phe/Tyr and general amino acid pools development during weeks in tissues of isozyme knockout mutants compared to the wild-type enzyme, overview [Corea 2012b]; root [Corea 2012b]; stem [Corea 2012b]; seedling [Chen 2016, Para 2016, Hoehner 2018]; cotyledon [Para 2016]; epidermis [Para 2016]; shoot (apical meristem) [Para 2016]; rosette leaf [Hoehner 2018]
Variants in Arabidopsis thaliana: homozygous T-DNA insertion lines are generated for five of the six ADT isozymes and used to generate double, triple, and quadruple knockout mutants in different combinations. The various mutants so obtained give phenotypes with profound but distinct reductions in lignin amounts, encompassing a range spanning from near wild-type levels to reductions of up to about 68%. In the various KO mutants, there are also marked changes in guaiacyl:syringyl ratios ranging from 3:1 to 1:1, respectively, due to differential carbon flux into vascular bundles versus that into fiber cells [Corea 2012a]; homozygous T-DNA insertion lines are generated for five of the six ADT isozymes and used to generate double, triple, and quadruple knockout mutants in different combinations, regulation phenotypes,overview [Corea 2012b]; chloroplast morphology and FtsZ2-YFP localization is affected by a point mutation in ADT2 mutant adt2-1D [Bross 2017]; construction of double, triple, and quadruple mutants of different isozymes by T-DNA insertion. Single mutants have no obvious defects in plant growth compared with the wild-type, whereas the adt4/5 double mutant and adt4/5 combined with other mutants including adt1, adt3, adt1/3, adt3/6, and adt1/3/6 display a dwarf phenotype [Chen 2016]; construction of an adt3 knockout mutant, phenotype, overview [Para 2016]; construction of knockout mutant adt3/4/5/6, as well as ADT knockout mutants adt1, adt3, adt4, adt5, adt4/5, adt1/4/5, and adt3/4/5, phenotypes, detailed overview [Hoehner 2018]
pH optimum in Arabidopsis thaliana: 8 (assay at) [Corea 2012a]
Temperature optimum in Arabidopsis thaliana: 37 °C (assay at) [Corea 2012a]
Cloning in Arabidopsis thaliana: AtADT1, DNA and amino acid sequence determination and analysis, sequence comparison, complementation of the Saccharomyces cerevisiae pha2 mutant strain YNL316c, which lacks PDT activity and cannot grow in the absence of exogenous Phe by the six ADTs from Arabidopsis thaliana: AtADT2 readily recovers the pha2 phenotype after about 6 days growth at 30°C, while AtADT1 requires about 13 days to show visible growth. By contrast, AtADT6, with lowest PDT activity, and AtADT3-5, with no PDT activity, are unable to recover the phenotype, overview [Bross 2011]; AtADT2, DNA and amino acid sequence determination and analysis, sequence comparison, complementation of the Saccharomyces cerevisiae pha2 mutant strain YNL316c, which lacks PDT activity and cannot grow in the absence of exogenous Phe by the six ADTs from Arabidopsis thaliana: AtADT2 readily recovers the pha2 phenotype after about 6 days growth at 30°C, while AtADT1 requires about 13 days to show visible growth. By contrast, AtADT6, with lowest PDT activity, and AtADT3-5, with no PDT activity, are unable to recover the phenotype, overview [Bross 2011]; AtADT3, DNA and amino acid sequence determination and analysis, sequence comparison, complementation of the Saccharomyces cerevisiae pha2 mutant strain YNL316c, which lacks PDT activity and cannot grow in the absence of exogenous Phe by the six ADTs from Arabidopsis thaliana: AtADT2 readily recovers the pha2 phenotype after about 6 days growth at 30°C, while AtADT1 requires about 13 days to show visible growth. By contrast, AtADT6, with lowest PDT activity, and AtADT3-5, with no PDT activity, are unable to recover the phenotype, overview [Bross 2011]; AtADT4, DNA and amino acid sequence determination and analysis, sequence comparison, complementation of the Saccharomyces cerevisiae pha2 mutant strain YNL316c, which lacks PDT activity and cannot grow in the absence of exogenous Phe by the six ADTs from Arabidopsis thaliana: AtADT2 readily recovers the pha2 phenotype after about 6 days growth at 30°C, while AtADT1 requires about 13 days to show visible growth. By contrast, AtADT6, with lowest PDT activity, and AtADT3-5, with no PDT activity, are unable to recover the phenotype, overview [Bross 2011]; AtADT5, DNA and amino acid sequence determination and analysis, sequence comparison, complementation of the Saccharomyces cerevisiae pha2 mutant strain YNL316c, which lacks PDT activity and cannot grow in the absence of exogenous Phe by the six ADTs from Arabidopsis thaliana: AtADT2 readily recovers the pha2 phenotype after about 6 days growth at 30°C, while AtADT1 requires about 13 days to show visible growth. By contrast, AtADT6, with lowest PDT activity, and AtADT3-5, with no PDT activity, are unable to recover the phenotype, overview [Bross 2011]
Cloning in Arabidopsis thaliana: AtADT6, DNA and amino acid sequence determination and analysis, sequence comparison, complementation of the Saccharomyces cerevisiae pha2 mutant strain YNL316c, which lacks PDT activity and cannot grow in the absence of exogenous Phe by the six ADTs from Arabidopsis thaliana: AtADT2 readily recovers the pha2 phenotype after about 6 days growth at 30°C, while AtADT1 requires about 13 days to show visible growth. By contrast, AtADT6, with lowest PDT activity, and AtADT3-5, with no PDT activity, are unable to recover the phenotype, overview [Bross 2011]; genes adt1-adt6, complementation of the adt5 KO line with ADT5 gene expression under the control of its native promoter or the cauliflower mosaic virus 35S promoter [Corea 2012a]; gene ADT1, recombinant expression of C-terminally CFP-tagged enzyme in Nicotiana benthamiana under control of the CaMV 35S promoter. Transient expression pf CFP-tagged ADT1 in Arabidopsis thaliana [Bross 2017]; gene ADT2, recombinant expression of C-terminally CFP-tagged enzyme in Nicotiana benthamiana under control of the CaMV 35S promoter. Transient expression pf CFP-tagged ADT2 in Arabidopsis thaliana [Bross 2017]; gene ADT3, recombinant expression of C-terminally CFP-tagged enzyme in Nicotiana benthamiana under control of the CaMV 35S promoter. Transient expression pf CFP-tagged ADT3 in Arabidopsis thaliana [Bross 2017]; gene ADT4, recombinant expression of C-terminally CFP-tagged enzyme in Nicotiana benthamiana under control of the CaMV 35S promoter. Transient expression pf CFP-tagged ADT4 in Arabidopsis thaliana [Bross 2017]; gene ADT5, recombinant expression of C-terminally CFP-tagged enzyme in Nicotiana benthamiana under control of the CaMV 35S promoter. CFP-tagged ADT5 is co-infiltrated with a YFP fusion to the nuclear marker NUP1, a component of the nuclear pore complex in Arabidopsis thaliana that has previously been shown to localize to the nuclear membrane. Transient expression pf CFP-tagged ADT5 in Arabidopsis thaliana [Bross 2017]; gene ADT6, recombinant expression of C-terminally CFP-tagged enzyme in Nicotiana benthamiana under control of the CaMV 35S promoter. Transient expression pf CFP-tagged ADT6 in Arabidopsis thaliana [Bross 2017]
Names used in Arabidopsis thaliana: ADT1 [Cho 2007, Bross 2017, Chen 2016, Hoehner 2018]; ADT2 [Cho 2007, Bross 2017, Chen 2016]; ADT3 [Cho 2007, Bross 2017, Chen 2016, Para 2016, Hoehner 2018]; ADT4 [Cho 2007, Bross 2017, Chen 2016, Hoehner 2018]; ADT5 [Cho 2007, Bross 2017, Chen 2016, Hoehner 2018]; ADT6 [Cho 2007, Bross 2017, Chen 2016, Hoehner 2018]; arogenate dehydratase isoform 1 [Cho 2007]; arogenate dehydratase isoform 2 [Cho 2007]; arogenate dehydratase isoform 3 [Cho 2007]; arogenate dehydratase isoform 4 [Cho 2007]; arogenate dehydratase isoform 5 [Cho 2007]; arogenate dehydratase isoform 6 [Cho 2007]; At1g08250 [Cho 2007]; At1g11790 [Cho 2007]; At2g27820 [Cho 2007]; At3g07630 [Cho 2007]; At3g44720 [Cho 2007]; At5g22630 [Cho 2007]; F25C20.4 protein [Cho 2007]; AdT [Bross 2011, Corea 2012a, Corea 2012b, Bross 2017, Hoehner 2018]; AtADT1 [Bross 2011]; AtADT2 [Bross 2011]; AtADT3 [Bross 2011]; AtADT4 [Bross 2011]; AtADT5 [Bross 2011]; AtADT6 [Bross 2011]; arogenate dehydratase3 [Para 2016]; dehydratase ADT3 [Para 2016]

References:
[Cho 2007] Cho, M.H.; Corea, O.R.; Yang, H.; Bedgar, D.L.; Laskar, D.D.; Anterola, A.M.; Moog-Anterola, F.A.; Hood, R.L.; Kohalmi, S.E.; Bernards, M.A.; Kang, C.; Davin, L.B.; Lewis, N.G. Phenylalanine biosynthesis in Arabidopsis thaliana. Identification and characterization of arogenate dehydratases (2007), J. Biol. Chem., 282, 30827-30835.
[Bross 2011] Bross, C.D.; Corea, O.R.; Kaldis, A.; Menassa, R.; Bernards, M.A.; Kohalmi, S.E. Complementation of the pha2 yeast mutant suggests functional differences for arogenate dehydratases from Arabidopsis thaliana (2011), Plant Physiol. Biochem., 49, 882-890.
[Corea 2012a] Corea, O.R.; Ki, C.; Cardenas, C.L.; Kim, S.J.; Brewer, S.E.; Patten, A.M.; Davin, L.B.; Lewis, N.G. Arogenate dehydratase isoenzymes profoundly and differentially modulate carbon flux into lignins (2012), J. Biol. Chem., 287, 11446-11459.
[Corea 2012b] Corea, O.R.; Bedgar, D.L.; Davin, L.B.; Lewis, N.G. The arogenate dehydratase gene family: towards understanding differential regulation of carbon flux through phenylalanine into primary versus secondary metabolic pathways (2012), Phytochemistry, 82, 22-37.
[Bross 2017] Bross, C.D.; Howes, T.R.; Abolhassani Rad, S.; Kljakic, O.; Kohalmi, S.E. Subcellular localization of Arabidopsis arogenate dehydratases suggests novel and non-enzymatic roles (2017), J. Exp. Bot., 68, 1425-1440 .
[Chen 2016] Chen, Q.; Man, C.; Li, D.; Tan, H.; Xie, Y.; Huang, J. Arogenate dehydratase isoforms differentially regulate anthocyanin biosynthesis in Arabidopsis thaliana (2016), Mol. Plant, 9, 1609-1619 .
[Para 2016] Para, A.; Muhammad, D.; Orozco-Nunnelly, D.A.; Memishi, R.; Alvarez, S.; Naldrett, M.J.; Warpeha, K.M. The dehydratase ADT3 affects ROS homeostasis and cotyledon development (2016), Plant Physiol., 172, 1045-1060 .
[Hoehner 2018] Hoehner, R.; Marques, J.V.; Ito, T.; Amakura, Y.; Budgeon, A.D.; Weitz, K.; Hixson, K.K.; Davin, L.B.; Kirchhoff, H.; Lewis, N.G. Reduced arogenate dehydratase expression ramifications for photosynthesis and metabolism (2018), Plant Physiol., 177, 115-131 .